Reaction: ADP-D-glycero-beta-D-manno-heptose(2-) (CHEBI:59967) => ADP-L-glycero-beta-D-manno-heptose(2-) (CHEBI:61506)

Mechanism proposal 1 (rating 2 of 3): This is the one-base mechanism in which the tyrosine acts as the only general acid/base. The basic mechanism is identical to the two-base proposal: the enzyme bound NAD+ coenzyme accepts a hydride from the substrate's C-6. Hydride transfer is promoted by deprotonation at C6-OH. The resulting keto intermediate flips in the active site to allow return of the hydride from NADH to the other face of the substrate, forming the alternative epimer. The enzyme is able to catalyse both the forward and reverse reactions.
Step 1. Tyr140 abstracts a proton from the sugar substrate via Ser116. This in turn eliminates the hydride to NADP.
Step 2. The newly formed carbonyl group rotates in the active site and the NADP returns the hydride to the intermediate with concomitant deprotonation of Tyr140.
Chemical components: native state of cofactor regenerated, overall product formed, native state of enzyme regenerated, hydride transfer, overall reactant used, proton transfer
References: (PMID:20506248)

Mechanism proposal 2 (rating 2 of 3): This is the two-base mechanism in which both the tyrosine and lysine act as general acid/bases. The basic mechanism is identical to the two-base proposal: the enzyme bound NAD+ coenzyme accepts a hydride from the substrate's C-6. Hydride transfer is promoted by deprotonation at C6-OH. The resulting keto intermediate flips in the active site to allow return of the hydride from NADH to the other face of the substrate, forming the alternative epimer. The enzyme is able to catalyse both the forward and reverse reactions, with separate catalytic residues acting as the base in each direction.
Step 1. Tyr140 abstracts a proton from the sugar substrate via Ser116. This in turn eliminates the hydride to NADP.
Step 2. The newly formed carbonyl group rotates in the active site and the NADP returns the hydride to the intermediate with concomitant deprotonation of Lys178.
Step 3. Inferred step in which the Lys178 abstracts a proton from Tyr140 via Ser116 to regenerate the active site ground state.
Chemical components: native state of cofactor regenerated, inferred reaction step, overall product formed, native state of enzyme regenerated, hydride transfer, overall reactant used, proton transfer
References: (PMID:8931134); (PMID:10896473); (PMID:17316025); (PMID:11313358); (PMID:17455913); (PMID:20506248); (PMID:15823050)

Catalytic residues:
- Lys178 (Lys178 in PDB 1eq2 chain A, CATH 3.90.25.10): electrostatic stabiliser, proton acceptor, proton donor
- Tyr140 (Tyr140 in PDB 1eq2 chain A, CATH 3.40.50.720): proton acceptor, proton donor
- Ser116 (Ser116 in PDB 1eq2 chain A, CATH 3.40.50.720): electrostatic stabiliser, proton acceptor, proton donor, proton relay

The enzyme is ADP-glyceromanno-heptose 6-epimerase (EC 5.1.3.20), M-CSA entry 557. Reference protein: hldD (P67910) of Escherichia coli (strain K12).
ADP -L-glycero-D-mannoheptose 6-epimerase (AGME) is classified as a member of the short-chain dehydrogenase/reductase (SDR) superfamily, on the grounds of its high structural similarity with UDP-galactose epimerase and its positioning of conserved catalytic residues. AGME catalyses the interconversion between ADP-D-glycero-D-mannoheptose and ADP-L-glycero-D-mannoheptose, the last step in the biosynthesis of the precursor of L-glycero-D-mannoheptose. The enzyme is an NADP dependent epimerase which shows a diminished activity with NAD.
